TAS1R1 (taste receptor, type 1, member 1)
Signalling relations curated in SPIKE. Organism: Homo sapiens.

Member of: GLUTAMATE receptors (family)